Reaction: NAD+ + D-glycero-L-galacto-Heptitol <-> NADH + H+ + D-glycero-L-lyxo-2-Heptulose (SABIO-RK)

Ovis aries: L-iditol 2-dehydrogenase (EC 1.1.1.14), SORD (P07846). Source: Substrate specificity of sheep liver sorbitol dehydrogenase (PMID 9461546).
  - NAD+ + D-glycero-L-galacto-Heptitol => D-glycero-L-lyxo-2-Heptulose + H+ + NADH; tissue liver; pH 7.4, 23.5 °C; Km(D-glycero-L-galacto-Heptitol) 0.049 M, concentration(D-glycero-L-galacto-Heptitol) 0.01 to 0.25 M, concentration(NAD+) 0.001 M, kcat 0.18 s^-1, kcat/Km(D-glycero-L-galacto-Heptitol) 3700 M^-1 s^-1
  - NAD+ + D-glycero-L-galacto-Heptitol => NADH + H+ + D-glycero-L-lyxo-2-Heptulose; tissue liver; pH 9.9, 23.5 °C; kcat/Km(D-glycero-L-galacto-Heptitol) 1.3e+04 M^-1 s^-1, Km(D-glycero-L-galacto-Heptitol) 0.102 M, kcat 1.3 s^-1, concentration(NAD+) 0.001 M, concentration(D-glycero-L-galacto-Heptitol) 0.0204 to 0.51 M